Regulon: LSEI_0081 regulon
Species: Lactobacillus casei ATCC 334
Database: RegPrecise 3
Biological process: Transport
Regulator family: TetR
Regulator locus tag: LSEI_0081
Regulog: LSEI_0081 - Lactobacillaceae
Regulator type: Transcription factor
Regulation mode: repressor
Size: 2 genes in 2 operons
Method: comparative genomics reconstruction; positions are relative to the first gene's start codon

Regulated operons:
Operon LSEI_0081
  Site: GACACATGTGTGAC at -119 (score 5.4)
  LSEI_0081: Predicted transcriptional regulator, TetR family
Operon LSEI_0080
  Site: GTCACACATGTGTC at -53 (score 5.4)
  LSEI_0080: Predicted permease, MSF family
